Pathway figure: Omega-6- and omega-3-derived lipid mediators
Paper: Actors and Factors in the Resolution of Intestinal Inflammation: Lipid Mediators As a New Approach to Therapy in Inflammatory Bowel Diseases. Federica Ungaro, et al. Front Immunol. 2017;8:1331. PMC5660440, Figure 1

Caption: Metabolic route of ω-6- and ω-3-derived lipid mediators. (A) Essential fatty acid linoleic acid, classified as ω-6 polyunsaturated fatty acid, can be converted into arachidonic acid (AA). In turn, AA is metabolized in hydroxy-eicosatetraenoic acids (HETEs) and epoxy-eicosatrienoic acids (EETs) via cytochrome P450 (CYP450). Via lipoxygenase (LOX) pathway, AA is converted to lipoxins (LXs) and leukotriens (LTs), whereas via cyclooxygenase it is metabolized in prostaglandins (PGs) and tromboxanes (TBXs). HETEs, EETs, PGs, TBXs, and LTs are all pro-inflammatory, while LXs are considered pro-resolving mediators. (B) Essential fatty acid α-linolenic acid is converted to eicosapentaenoic acid (EPA) and docosahexaenoic acid (DHA). EPA and DHA may be substrate of CYP450, resulting into production of E-series resolvins (Rv) and epoxides, respectively. In addition, DHA is metabolized via LOX to D-series Rv, maresins, and protectins. All these EPA- and DHA-derived mediators are recognized to harbor pro-resolving properties.
